ESRRA (estrogen-related receptor alpha)
Signalling relations curated in SPIKE. Organism: Homo sapiens.

Upstream: PPARGC1A activates (+) ESRRA by transcription regulation [Mootha 2004, PMID 15100410]
Interacts with: KAT8 (Y2H) [PMID 17145710]; KAT2A (Y2H) [PMID 17145710]; PNRC2 (Y2H) [PMID 11574675]; TRRAP (Y2H) [PMID 16260778, 17145710]